3-(4-hydroxyphenyl)pyruvate biosynthesis (MetaCyc pathway; reactions matched in BKMS-react)

1. L-tyrosine + 2-oxoglutarate = 4-hydroxyphenylpyruvate + L-glutamate
   enzyme: aspartate transaminase (EC 2.6.1.1) [Homo sapiens GOT1L1, GOT1, GOT2; Mus musculus Got1l1, Got1, Got2; Saccharomyces cerevisiae S288C AAT2, AAT1; Escherichia coli K-12 aspC; Arabidopsis thaliana ASP1, ASP2, ASP3, ASP4, ASP5, PAT; Bacillus subtilis subsp. subtilis str. 168 aspB, yhdR]; alanine transaminase (EC 2.6.1.2) [Homo sapiens GPT, GPT2; Mus musculus Gpt, Gpt2; Saccharomyces cerevisiae S288C ALT1; Escherichia coli K-12 alaA, alaC; Arabidopsis thaliana ALAAT1, ALAAT2, GGAT1, GGAT2]; diiodotyrosine transaminase (EC 2.6.1.24); tryptophan transaminase (EC 2.6.1.27) [Arabidopsis thaliana ISS1, TAA1, TAR1, TAR2]; 2-aminoadipate transaminase (EC 2.6.1.39) [Homo sapiens AADAT; Mus musculus Aadat; Saccharomyces cerevisiae S288C ARO8]; branched-chain-amino-acid transaminase (EC 2.6.1.42) [Homo sapiens BCAT1, BCAT2; Mus musculus Bcat1, Bcat2; Saccharomyces cerevisiae S288C BAT1, BAT2; Escherichia coli K-12 ilvE; Arabidopsis thaliana BCAT1, BCAT2, BCAT3, BCAT5, BCAT6; Bacillus subtilis subsp. subtilis str. 168 ilvE, ilvK]; dihydroxyphenylalanine transaminase (EC 2.6.1.49); tyrosine transaminase (EC 2.6.1.5) [Homo sapiens TAT; Mus musculus Tat; Arabidopsis thaliana ISS1, TAT]; aromatic-amino-acid transaminase (EC 2.6.1.57) [Saccharomyces cerevisiae S288C ARO8, ARO9; Escherichia coli K-12 tyrB]; kynurenine-oxoglutarate transaminase (EC 2.6.1.7) [Homo sapiens AADAT, GOT2, KYAT1, KYAT3; Mus musculus Aadat, Got2, Kyat1, Kyat3; Saccharomyces cerevisiae S288C ARO9, BNA3]; glutamate-prephenate aminotransferase (EC 2.6.1.79) [Arabidopsis thaliana PAT]; histidinol-phosphate transaminase (EC 2.6.1.9) [Saccharomyces cerevisiae S288C HIS5; Escherichia coli K-12 hisC; Arabidopsis thaliana HISN6A, HISN6B; Bacillus subtilis subsp. subtilis str. 168 hisC]
   note: natural substrates
   ids: KEGG R00734; MetaCyc TYROSINE-AMINOTRANSFERASE-RXN; SABIO-RK 1097; BRENDA BR47696
Gene names in square brackets are Swiss-Prot proteins with that EC number.